Left side:
- ent-kaur-16-en-19-oate: CHEBI:57297; formula C20H29O2, charge -1; SMILES C=C1C[C@@]23CC[C@H]4[C@@](C)(CCC[C@@]4(C)C(=O)[O-])[C@@H]2CC[C@@H]1C3
- O2 [dioxygen]: CHEBI:15379; formula O2, charge 0; SMILES O=O
- 2 x reduced [2Fe-2S]-[ferredoxin]: GENERIC:10001; reactive part [2Fe-2S](1+) (CHEBI:33738)
- 2 x H(+) [hydron]: CHEBI:15378; formula H, charge 1; SMILES [H+]
Right side:
- ent-7alpha-hydroxykaur-16-en-19-oate [ent-7α-hydroxykaur-16-en-19-oate]: CHEBI:57298; formula C20H29O3, charge -1; SMILES C=C1C[C@]23C[C@H]1CC[C@H]2[C@]1(C)CCC[C@@](C)(C(=O)[O-])[C@H]1C[C@@H]3O
- H2O [water]: CHEBI:15377; formula H2O, charge 0; SMILES O
- 2 x oxidized [2Fe-2S]-[ferredoxin]: GENERIC:10000; reactive part [2Fe-2S](2+) (CHEBI:33737)
Reaction SMILES (left to right): [H][C@]12CC[C@]34CC(=C)[C@H](CC[C@@]3([H])[C@]1(C)CCC[C@@]2(C)C(=O)[O-])C4.S1[Fe]S[Fe+]1.S1[Fe]S[Fe+]1.O=O.[H+].[H+]>>[H][C@]12C[C@H](O)[C@]34CC(=C)[C@H](CC[C@@]3([H])[C@]1(C)CCC[C@@]2(C)C(=O)[O-])C4.S1[Fe+]S[Fe+]1.S1[Fe+]S[Fe+]1.[H]O[H]
Status: approved, chemically balanced.

Literature: PMID:27842068, PMID:27934361

These participants make up RHEA:61548: ent-kaur-16-en-19-oate + 2 reduced [2Fe-2S]-[ferredoxin] + O2 + 2 H(+) = ent-7alpha-hydroxykaur-16-en-19-oate + 2 oxidized [2Fe-2S]-[ferredoxin] + H2O
Comment: RHEA:61548 part of RHEA:13921
